Ikzf4 (MGI:MGI:1343139)
GO-CAM causal activity model. Organism: Mus musculus.

Annotated activities:
- Ikzf4 has bHLH transcription factor binding; input Myod1 [physical interaction: PMID 22638570]
- Ikzf4 has identical protein binding; input Ikzf4 [physical interaction: PMID 10218586]
- Ikzf4 acts causally upstream of or within positive regulation of transcription by RNA polymerase II [mutant phenotype: PMID 22638570]
- Ikzf4 acts causally upstream of or within negative regulation of DNA-templated transcription [physical interaction: PMID 12444977]
- Ikzf4 has protein binding; input Ikzf1 [physical interaction: PMID 10218586]
- Ikzf4 has protein binding; input Ctbp2 [physical interaction: PMID 12444977]
- Ikzf4 has sequence-specific DNA binding [direct assay: PMID 22638570]